Isopentenyl diphosphate biosynthesis via DXP pathway in Methylocella silvestris (strain DSM 15510 / CIP 108128 / LMG 27833 / NCIMB 13906 / BL2)

Class: Isoprenoid biosynthesis

Sub-pathway: isopentenyl diphosphate from 1-deoxy-D-xylulose 5-phosphate
Step 6 of 6: 4-hydroxy-3-methylbut-2-enyl diphosphate reductase, gene ispH (Msil_3225), UniProt B8EQB9, EC 1.17.7.4
  isopentenyl diphosphate + 2 oxidized [2Fe-2S]-[ferredoxin] + H2O = (2E)-4-hydroxy-3-methylbut-2-enyl diphosphate + 2 reduced [2Fe-2S]-[ferredoxin] + 2 H(+) [RHEA:24488]
  dimethylallyl diphosphate + 2 oxidized [2Fe-2S]-[ferredoxin] + H2O = (2E)-4-hydroxy-3-methylbut-2-enyl diphosphate + 2 reduced [2Fe-2S]-[ferredoxin] + 2 H(+) [RHEA:24825]
  Cofactors: [4Fe-4S] cluster
  Function: Catalyzes the conversion of 1-hydroxy-2-methyl-2-(E)-butenyl 4-diphosphate (HMBPP) into a mixture of isopentenyl diphosphate (IPP) and dimethylallyl diphosphate (DMAPP). Acts in the terminal step of the DOXP/MEP pathway for isoprenoid precursor biosynthesis.
  Evidence for the pathway: by sequence model
